AK5 (Homo sapiens): relations recorded in Recon X
Pathway Commons derived these pairs by rule from the database's reactions. Any PMIDs belong to those reactions, and may not test the pair.

AK5 catalyses a step that follows the step catalysed by AACS [PMID 9434148, 10215863, 10843999, 12623130]; ACAD8 [PMID 10215863, 11768308]; ACAD9 [PMID 10215863, 11768308]; ACADL [PMID 10215863, 11768308]; ACADM [PMID 10215863, 11768308]; ACADVL [PMID 10215863, 11768308]; ACO1 [PMID 7061426, 7150652, 8717435, 10215863, 16906315]; ACO2 [PMID 7061426, 7150652, 8717435, 10215863, 16906315]; ACOT12 [PMID 238571, 2901103, 9434148, 10843999, 14086739]; ACOX1 [PMID 10215863, 11768308]; ACOX3 [PMID 10215863, 11768308]; ACSBG2 [PMID 9434148, 10215863, 16868315, 17762044]; ACSL1 [PMID 1531127, 9434148, 10215863, 10548543, 15292367]; ACSL3 [PMID 1531127, 9434148, 10215863, 15292367]; ACSL4 [PMID 9434148, 15292367]; ACSL5 [PMID 1531127, 9434148]; ACSS1 [PMID 7061426, 7150652, 8717435, 10215863, 16906315]; ACSS2 [PMID 7061426, 7150652, 8717435, 9434148, 10215863, 10843999 and 2 more]; ACSS3 [PMID 7061426, 7150652, 8717435, 10215863, 16906315]; ADK [PMID 970863, 9434148, 10215863]; ADSL [PMID 1302001, 2004782, 9434148, 10215863, 16973378]; AK1 [PMID 213049, 1657002, 8399394, 9342341, 9434148, 9593124 and 2 more]; AK2 [PMID 213049, 1657002, 8399394, 9342341, 9593124, 10215863 and 1 more]; AK7 [PMID 213049, 1657002, 8399394, 9342341, 9434148, 9593124 and 2 more]; ALDH1A3 [PMID 9434148, 11078702, 11579996, 11946484].
AK5 catalyses a step that follows the step catalysed by ALDH3A1 [PMID 9434148, 11078702, 11579996, 11946484]; ALDH3B1 [PMID 9434148, 11078702, 11579996, 11946484]; ALDH3B2 [PMID 9434148, 11078702, 11579996, 11946484]; APRT [PMID 7056730, 9434148, 10215863, 14674717, 15196008]; ASNS [PMID 2564390, 2886907, 9434148, 10215863]; ATP6V0A1 [PMID 9434148, 10224039, 12628346]; ATP6V0A2 [PMID 9434148, 10224039, 12628346]; ATP6V0A4 [PMID 9434148, 10224039, 12628346]; ATP6V0B [PMID 9434148, 10224039, 12628346]; ATP6V0C [PMID 9434148, 10224039, 12628346]; ATP6V0D1 [PMID 9434148, 10224039, 12628346]; ATP6V0D2 [PMID 9434148, 10224039, 12628346]; ATP6V0E1 [PMID 9434148, 10224039, 12628346]; ATP6V1A [PMID 9434148, 10224039, 12628346]; ATP6V1B1 [PMID 9434148, 10224039, 12628346]; ATP6V1B2 [PMID 9434148, 10224039, 12628346]; ATP6V1C1 [PMID 9434148, 10224039, 12628346]; ATP6V1C2 [PMID 9434148, 10224039, 12628346]; ATP6V1D [PMID 9434148, 10224039, 12628346]; ATP6V1E1 [PMID 9434148, 10224039, 12628346]; ATP6V1E2 [PMID 9434148, 10224039, 12628346]; ATP6V1F [PMID 9434148, 10224039, 12628346]; ATP6V1G1 [PMID 9434148, 10224039, 12628346]; ATP6V1G2 [PMID 9434148, 10224039, 12628346]; ATP6V1G3 [PMID 9434148, 10224039, 12628346].
AK5 catalyses a step that follows the step catalysed by ATP6V1H [PMID 9434148, 10224039, 12628346]; BAAT [PMID 9434148, 11980911]; BPNT1 [PMID 9434148, 10215863, 10224133]; CDIPT [PMID 2425833, 10215863]; CEPT1 [PMID 10215863]; CHPT1 [PMID 10215863]; CMPK1 [PMID 10215863, 10462544, 11912132]; CRLS1 [PMID 10215863, 10799718]; DCTD [PMID 7642519, 7685356, 10215863]; ENPP1 [PMID 1315502, 9434148, 10215863]; FAM227B [PMID 448355, 487087, 9434148]; FASN [PMID 9434148, 9759482, 14598172, 18406340]; GALK1 [PMID 448355, 487087, 9434148]; GMPS [PMID 8089153, 9434148, 10215863]; GPD2 [PMID 1924964, 2009071, 2884217, 7341659, 9434148, 10843999]; GUK1 [PMID 9434148]; HLCS [PMID 9434148]; HMGCR [PMID 9923963, 10215863, 11306702]; LEFTY1 [PMID 438652, 6173037, 9434148, 10749848, 10884298, 15026425]; NADK [PMID 9434148]; NADSYN1 [PMID 9434148, 10215863, 12547821]; NME1 [PMID 9434148, 10215863]; NME2 [PMID 9434148, 10215863]; NME3 [PMID 9434148, 10215863]; NME6 [PMID 9434148, 10215863].
AK5 catalyses a step that follows the step catalysed by NUDT2 [PMID 7767787, 9434148, 9479504]; NUDT5 [PMID 9434148, 10215863, 10567213, 10722730, 12717453]; OTC [PMID 7061426, 7150652, 8717435, 10215863, 16906315]; OXSM [PMID 9434148, 9759482, 14598172, 18406340]; PDE10A [PMID 8884271, 9210593, 9419816, 9434148, 10725373, 10872825 and 14 more]; PDE11A [PMID 8884271, 9210593, 9419816, 9434148, 10725373, 10872825 and 14 more]; PDE1B [PMID 8884271, 9210593, 9419816, 9434148, 10725373, 10872825 and 14 more]; PDE1C [PMID 8884271, 9210593, 9419816, 9434148, 10725373, 10872825 and 14 more]; PDE3A [PMID 8884271, 9210593, 9419816, 9434148, 10725373, 10872825 and 14 more]; PDE4A [PMID 8884271, 9210593, 9419816, 9434148, 10725373, 10872825 and 14 more]; PDE4B [PMID 8884271, 9210593, 9419816, 9434148, 10725373, 10872825 and 14 more]; PDE4D [PMID 8884271, 9210593, 9419816, 9434148, 10725373, 10872825 and 14 more]; PDE7B [PMID 8884271, 9210593, 9419816, 9434148, 10725373, 10872825 and 14 more]; PDE8B [PMID 8884271, 9210593, 9419816, 9434148, 10725373, 10872825 and 14 more]; PGS1 [PMID 10215863, 10799718]; PPCS [PMID 9434148, 10215863, 11923312]; PRPS1 [PMID 8253776, 9434148, 10215863]; PRPS2 [PMID 8253776, 9434148, 10215863]; PYCR1 [PMID 438652, 6173037, 9434148, 10749848, 10884298, 15026425]; PYCR2 [PMID 438652, 6173037, 9434148, 10749848, 10884298, 15026425]; PYCR3 [PMID 438652, 6173037, 9434148, 10749848, 10884298, 15026425]; RPL36A [PMID 10215863, 11923312, 12906824, 15893380]; RRM1 [PMID 10215863, 14729598]; RRM2 [PMID 10215863, 14729598]; SELENOI [PMID 10215863].
AK5 catalyses a step that follows the step catalysed by SEPHS1 [PMID 6461656, 8811175, 9434148, 10215863]; SGPL1 [PMID 1459, 8132483, 9434148, 14598172, 18406340]; SLC25A19 [PMID 10215863, 11226231]; SLC27A2 [PMID 9434148, 10198260, 10215863, 11591435, 16357361, 16868315 and 3 more]; SLC27A3 [PMID 9434148, 16357361, 16868315, 17495600, 17901542]; SLC27A4 [PMID 9, 2009, 9434148, 10215863, 10518211, 12856180 and 6 more]; SLC27A5 [PMID 9434148, 10215863, 16357361, 16868315, 17495600, 17901542]; SLC27A6 [PMID 9434148, 16357361, 16868315, 17495600, 17901542]; SLC35A1 [PMID 9010752, 9644260, 10215863, 12759756]; TCIRG1 [PMID 9434148, 10224039, 12628346]; UCK1 [PMID 10215863]; UCK2 [PMID 10215863].
AK5 catalyses a step that precedes the step catalysed by AACS [PMID 9434148, 12623130]; ACAD8 [PMID 10215863, 11768308]; ACAD9 [PMID 10215863, 11768308]; ACADL [PMID 10215863, 11768308]; ACADM [PMID 10215863, 11768308]; ACADVL [PMID 10215863, 11768308]; ACO1 [PMID 7061426, 7150652, 8717435, 10215863, 16906315]; ACO2 [PMID 7061426, 7150652, 8717435, 10215863, 16906315]; ACOX1 [PMID 10215863, 11768308]; ACOX3 [PMID 10215863, 11768308]; ACSL1 [PMID 9434148, 15292367]; ACSL3 [PMID 9434148, 15292367]; ACSL4 [PMID 9434148, 15292367]; ACSS1 [PMID 7061426, 7150652, 8717435, 10215863, 16906315]; ACSS2 [PMID 7061426, 7150652, 8717435, 10215863, 16906315]; ACSS3 [PMID 7061426, 7150652, 8717435, 10215863, 16906315]; AK1 [PMID 9434148]; AK7 [PMID 9434148]; ALDH1A3 [PMID 9434148, 11078702, 11579996, 11946484]; ALDH3A1 [PMID 9434148, 11078702, 11579996, 11946484]; ALDH3B1 [PMID 9434148, 11078702, 11579996, 11946484]; ALDH3B2 [PMID 9434148, 11078702, 11579996, 11946484]; AMPD1 [PMID 1400401, 2345176, 9434148]; AMPD2 [PMID 1400401, 2345176, 9434148]; AMPD3 [PMID 1400401, 2345176, 9434148].
AK5 catalyses a step that precedes the step catalysed by BAAT [PMID 9434148, 11980911]; CDIPT [PMID 2425833, 10215863]; CMPK1 [PMID 213049, 1657002, 8399394, 9342341, 9593124, 10215863 and 3 more]; DCTD [PMID 213049, 1657002, 7642519, 7685356, 8399394, 9342341 and 3 more]; FASN [PMID 9434148, 9759482, 14598172, 18406340]; GPD2 [PMID 1924964, 2009071, 2884217, 7341659, 9434148, 10843999]; GUK1 [PMID 9434148]; HMGCR [PMID 9923963, 10215863, 11306702]; LEFTY1 [PMID 438652, 6173037, 9434148, 10749848, 10884298, 15026425]; NME1 [PMID 9434148, 9924799, 10215863]; NME1-NME2 [PMID 9434148]; NME2 [PMID 9434148, 9924799, 10215863]; NME3 [PMID 9434148, 10215863]; NME4 [PMID 9098850, 9434148, 10215863]; NME5 [PMID 9434148, 10215863]; NME6 [PMID 9434148, 10215863]; NME7 [PMID 9434148, 10215863]; NT5C [PMID 10215863, 11133996]; NT5C2 [PMID 8450671, 9434148, 10215863, 11133996]; NT5C3A [PMID 10215863, 11795870]; OTC [PMID 7061426, 7150652, 8717435, 10215863, 16906315]; OXSM [PMID 9434148, 9759482, 14598172, 18406340]; PKLR [PMID 3126495, 9434148, 10215863]; PKM [PMID 1854723, 9434148, 10215863]; PRPS1 [PMID 9434148].
AK5 catalyses a step that precedes the step catalysed by PRPS2 [PMID 9434148]; PYCR1 [PMID 438652, 6173037, 9434148, 10749848, 10884298, 15026425]; PYCR2 [PMID 438652, 6173037, 9434148, 10749848, 10884298, 15026425]; PYCR3 [PMID 438652, 6173037, 9434148, 10749848, 10884298, 15026425]; RRM1 [PMID 9434148, 10215863, 14729598, 16376858]; RRM2 [PMID 9434148, 10215863, 14729598, 16376858]; SGPL1 [PMID 1459, 8132483, 9434148, 14598172, 18406340]; SLC25A19 [PMID 10215863, 11226231]; SLC25A4 [PMID 9434148, 14598172]; SLC27A2 [PMID 9434148]; SLC35A1 [PMID 9010752, 9644260, 10215863, 12759756]; TMEM54 [PMID 9434148].
AK5 controls consumption of 2'-deoxyadenosine 5'-monophosphate(2-) [PMID 10215863, 21080915, 23416111]; 2'-deoxycytidine [PMID 213049, 1657002, 8399394, 9342341, 9593124, 12036920]; 2'-deoxycytosine 5'-monophosphate(2-) [PMID 10215863, 21080915, 23416111]; ADP [PMID 9434148]; CDP(3-) [PMID 10215863]; GDP(3-) [PMID 9434148]; adenosine 5'-monophosphate [PMID 9434148]; cytidine 5'-monophosphate(2-) [PMID 10215863, 21080915, 23416111]; dADP(3-) [PMID 10215863]; dATP(4-) [PMID 10215863]; dCDP(3-) [PMID 10215863].
AK5 controls production of 2'-deoxyadenosine 5'-monophosphate(2-) [PMID 10215863]; 2'-deoxycytosine 5'-monophosphate(2-) [PMID 213049, 1657002, 8399394, 9342341, 9593124, 10215863 and 1 more]; ADP [PMID 9434148]; CDP(3-) [PMID 10215863, 21080915, 23416111]; GDP(3-) [PMID 9434148]; adenosine 5'-monophosphate [PMID 9434148]; cytidine 5'-monophosphate(2-) [PMID 10215863]; dADP(3-) [PMID 10215863, 21080915, 23416111]; dATP(4-) [PMID 10215863]; dCDP(3-) [PMID 10215863, 21080915, 23416111].